2-Protocatechoylphloroglucinolcarboxylate (cpd02754) in ModelSEED biochemistry

formula C14H9O8, charge -1, mass 305.0; SMILES O=C(Oc1cc(O)cc(O)c1C(=O)[O-])c1ccc(O)c(O)c1; InChIKey GRXIELRCPYIEQI-UHFFFAOYSA-M

Synonyms: 2-(3,4-Dihydroxybenzoyloxy)-4,6-dihydroxybenzoate; 2-(3,4-dihydroxybenzoyloxy)-4,6-dihydroxybenzoate; 2-(3,4-dihydroxybenzoyloxy)-4,6-dihydroxybenzoate anion; 2-protocatechuoyl-phloroglucinol carboxylic acid; 2-protocatechuoylphloroglucinolcarboxylate

KEGG C04524; MetaCyc 2-PROTOCATECHUOYLPHLOROGLUCINOLCARBOXYLA; ChEBI 57628; BiGG 2pcpgc

Formed in:
- O2 + Quercetin => CO + 2-Protocatechoylphloroglucinolcarboxylate (rxn01555, EC 1.13.11.24)
Consumed in:
- H2O + 2-Protocatechoylphloroglucinolcarboxylate => H+ + Protocatechuate + 2,4,6-trihydroxybenzene carboxylic acid (rxn22974, EC 3.1.1.-)